Pathway figure: Coagulation cascade and the fibrinolytic system
Paper: Coagulation and Fibrinolysis in Kidney Graft Rejection. Giovanni Stallone, et al. Front Immunol. 2020;11:1807. PMC7477357, F1
Possible Homo sapiens genes, matched automatically to the figure's text: TF, TFPI, F2, APC, PLG

Caption: Schematic representation of the coagulation cascade and the fibrinolytic system. In the coagulation cascade, the extrinsic pathway starts with tissue factor (TF) and activated factor VII (FVIIa). Tissue factor in physiological conditions is not in contact with the blood; however, damage of blood vessel structure can expose this membrane-associated glycoprotein to the blood, thus activating the extrinsic pathway of the coagulation cascade. TF can also be expressed by mononuclear cells or endothelial cells in response to inflammatory mediators. The TF/FVIIa complex promotes the activation of factor X (FXa). In the intrinsic pathway, negatively charged surfaces (such as phospholipids and polyphosphates from activated platelets) activate FXII, initiating a cascade leading to FXa. The common pathway FXa, along with the cofactor FVa, converts prothrombin (FII) to thrombin (FIIa). Finally, thrombin activates fibrinogen into fibrin and FXIIIa acts on fibrin strands to form a fibrin mesh. Regulation of coagulation activation occurs by three distinct natural anticoagulant pathways: AT (which blocks FXa and thrombin), TFPI (which inhibits the tissue factor–factor VIIa complex), and aPC (which proteolytically degrades factor Va and factor VIIIa). Natural regulators of the coagulation cascade are indicated in green: TFPI, AT, and aPC. Once the first thrombin is produced, it induces the propagation of the coagulation cascade (red arrows) but also a feedback regulation through aPC. In the fibrinolytic system, uPA and tPA catalyze the proteolysis of plasminogen into plasmin, which, in turn, degrades fibrin. Inhibition of the plasminogen system occurs by specific PAIs and by α2-AP at the level of plasmin.
